Curated chemical-gene interactions, Comparative Toxicogenomics Database
Organism: Danio rerio

The compound results in increased expression of protein:
- cyp1a (PMID 21964300)

Effects on cell and tissue processes:
- [the compound affects larval behavior] which affects chemosensory behavior (PMID 29094189)
- the compound affects larval behavior (PMID 29094189)
- [the compound affects larval behavior] which affects optomotor response (PMID 29094189)

Compound: benzo(e)pyrene (MeSH C026487)
